Organism: Homo sapiens

Regulation collected from pathway and interaction resources:
1. CDK1 (Cyclin-dependent kinase 1) activates [this gene product] [HPRD, PhosphoPoint, PhosphoSite, RLIMS-P, SIGNOR, SPIKE, Wang, dbPTM, iPTMnet, phosphoELM; PMID 15125835, 16189514]
2. PLK1 (Serine/threonine-protein kinase PLK1) acts on [this gene product] [HPRD, PhosphoPoint, SPIKE; PMID 15125835, 16189514]
3. MAPK1 (Mitogen-activated protein kinase 1) activates [this gene product] [PhosphoNetworks, PhosphoSite, SIGNOR, iPTMnet, phosphoELM; PMID 15125835]
4. PTK2B (Protein-tyrosine kinase 2-beta) acts on [this gene product] [HPRD, Lit-BM-17, PhosphoPoint; PMID 10022914]
5. Signalling regulators without a cited paper, each acts on [this gene product]: ATM [SPIKE]
6. hsa-miR-490-5p targets the mRNA of [this gene product] [miRTarBase; PMID 33240879]
7. Phosphorylation at Thr287 by CDK1 [KEA, PhosphoSite, SIGNOR, dbPTM, phosphoELM; PMID 15125835]
8. Phosphorylation at Ser382 by CDK1 [KEA, PhosphoSite, RLIMS-P, SIGNOR, dbPTM, phosphoELM; PMID 15125835]
9. Phosphorylation at Thr794 by MAPK1 [KEA, PhosphoNetworks, PhosphoSite, SIGNOR, phosphoELM; PMID 15125835]
10. Phosphorylation at Thr1223 by MAPK1 [KEA, PhosphoNetworks, PhosphoSite, SIGNOR, phosphoELM; PMID 15125835]
11. Binding partners, no direction known: RHOA [HPRD, SPIKE; PMID 15125835, 16189514]; VAPB [ELM, HINT; PMID 15545272, 17804640, 23736259, 33961781, 35271311]

Intercellular roles and location: intracellular

Target: PITPNM1
Identifier: O00562
Protein name: Membrane-associated phosphatidylinositol transfer protein 1